A drug

Properties:
- Formula: C14H12S2
- Exact mass: 244.038
- Mol weight: 244.3751

Efficacy:
- Anti-acne, Scabicide

This drug is Mesulfen (INN).
KEGG drug D07212

Classification:
- Anatomical Therapeutic Chemical (ATC) classification > D DERMATOLOGICALS > D10 ANTI-ACNE PREPARATIONS > D10A ANTI-ACNE PREPARATIONS FOR TOPICAL USE > D10AB Preparations containing sulfur > D10AB05 Mesulfen
- Anatomical Therapeutic Chemical (ATC) classification > P ANTIPARASITIC PRODUCTS, INSECTICIDES AND REPELLENTS > P03 ECTOPARASITICIDES, INCL. SCABICIDES, INSECTICIDES AND REPELLENTS > P03A ECTOPARASITICIDES, INCL. SCABICIDES > P03AA Sulfur containing products > P03AA03 Mesulfen

Comment:
- Sulfur containing product
- ATC code: D10AB05 P03AA03

Cross-references:
- CAS: 135-58-0
- PubChem: 51091550
- LigandBox: D07212
- NIKKAJI: J5.606E
